Pathway: sulfite reduction
Organism: Salmonella typhimurium (strain LT2 / SGSC1412 / ATCC 700720)

Class: Sulfur metabolism

Member: Anaerobic sulfite reductase subunit A, gene asrA (STM2548), UniProt P26474
  Cofactors: [4Fe-4S] cluster
  Location: Cytoplasm
  Function: Electron transfer protein for anaerobic sulfite reductase subunit A.
Member: Anaerobic sulfite reductase subunit B, gene asrB (STM2549), UniProt P26475
  Cofactors: [2Fe-2S] cluster, FAD
  Location: Cytoplasm
  Function: This enzyme catalyzes the hydrogen sulfide production from sulfite. It is strictly anaerobic. It is regulated by electron acceptors rather than by cysteine.
Member: Anaerobic sulfite reductase subunit C, gene asrC (STM2550), UniProt P0A1Y2, EC 1.8.1.-
  hydrogen sulfide + 3 NAD(+) + 3 H2O = sulfite + 3 NADH + 4 H(+) [RHEA:55316]
  Cofactors: [4Fe-4S] cluster, siroheme
  Location: Cytoplasm
